A drug

[Properties]
- Formula: C21H19N. HCl
- Exact mass: 321.1284
- Mol weight: 321.84

[Efficacy]
- Antidepressant

[Class]
- Neuropsychiatric agent
- DG01728  Tricyclic antidepressant

The drug described above: Intriptyline hydrochloride (USAN)
KEGG drug D04556

[Classification]
- Drug groups > Neuropsychiatric agent > DG01728  Tricyclic antidepressant

[Cross-references]
- CAS: 27466-29-1
- PubChem: 47206401
- LigandBox: D04556
- J-GLOBAL: J243.808I
